EC 4.2.99.18: DNA-(apurinic or apyrimidinic site) lyase (BRENDA) (part 2 of 21)
Reaction: the C-O-P bond 3' to the apurinic or apyrimidinic site in DNA is broken by a beta-elimination reaction, leaving a 3'-terminal unsaturated sugar and a product with a terminal 5'-phosphate

Protein (continued):
- further papers [Stetler 2010, Redrejo-Rodriguez 2009, Jedinak 2011, Yu 2010, Kanazhevskaya 2010, Su 2011, Borjigin 2010, Moeller 2011, Guikema 2011, Kim 2011, Cho 2010, Banos 2010, Charret 2012, Broxson 2014, Joldybayeva 2014]
- 3 enzyme forms: APcI, APcII, APcIII; Rattus norvegicus [Kim 1993]
- Escherichia coli infected with bacteriophage T4, T4 endonuclease V (EC 3.1.25.1) possesses both pyrimidine dimer DNA glycosylase activity and apurinic/apyrimidinic DNA endonuclease (E.C. 3.1.25.2) activity in a single polypeptide chain; Tequatrovirus T4 [Nakabeppu 1981]
- Sprague-Dawley rat; Rattus norvegicus [Jiang 2008]
- X-ray endonuclease III; enzyme also has DNA N-glycosylase activity; Escherichia coli [Katcher 1983]
- and strain UR100, activity is present at greater levels in cells grown at low pH than grown at pH 7; Streptococcus mutans, Streptococcus mutans UA159 [Hahn 1999]
- bacteriophage T4 infected, T4 endonuclease V (EC 3.1.25.1) possesses both pyrimidine dimer DNA glycosylase activity and apurinic/apyrimidinic DNA endonuclease (EC 4.2.99.18) activity in a single polypeptide chain; Escherichia coli [Nakabeppu 1981]
- calf; Bos taurus [Henner 1987, Helland 1986]
- endonuclease A; Homo sapiens [Brent 1983]
- endonuclease III; Escherichia coli [Kim 1988, Bailly 1987, Manoharan 1988, Cunningham 1989, Dizdaroglu 1993, Fu 1992, Warner 1981]
- endonuclease V; Tequatrovirus T4 [Manoharan 1988]
- endonuclease VI; Escherichia coli [Gossard 1978]
- enzyme also has DNA N-glycosylase activity; endonuclease III; Escherichia coli [Kow 1987, Asahara 1989, Kuo 1992]
- enzyme forms A and B; Mus musculus [Tomkinson 1988]
- expressed in fibroblasts of Mus musculus; Homo sapiens [Jackson 2005]
- female Sprague-Dawley rats with spinal cord injury; Rattus norvegicus [Dagci 2008]
- male nude mice, BALB/c nu/nu 5-6 weeks old; Mus musculus [Raffoul 2007]
- mice deficient in methionine adenosyltransferase 1a have chronic hepatic deficiency of S-adenosylmethionine and increased oxidative stress, and develop hepatocellular carcinoma; Mus musculus [Tomasi 2009]
- strain 168 (wild-type) and strain PS832 (trp+ revertant of strain 168), prototrophic derivative; Bacillus subtilis [Ibarra 2008]
- the swine macrophage is the host cell of the virus; African swine fever virus [Redrejo-Rodriguez 2006]
- zebrafish; Danio rerio [Georgiadis 2008]
- AF_0580 (O29675); Archaeoglobus fulgidus [Schmiedel 2009]
- ALKBH1 (Q13686) (bifunctional apurinic/apyrimidinic sites lyase and m6A demethylase, cf. EC 1.14.11.51); Homo sapiens [Mueller 2017]
- APEX1 (P23196); Bos taurus [Khurshid 2005, Chattopadhyay 2006]
- APEX1 (P27695); Homo sapiens [Robson 1991, Demple 1991, Cheng 1992, Izumi 2004, Peddi 2006, Lipton 2008, Zawahir 2009, Manvilla 2013, Srinivasan 2012, Adhikari 2012, Madlener 2013, Dyrkheeva 2016, Ilina 2018, Jiang 2015, Guerreiro 2016, Kotera 2015, Kladova 2018, Miroshnikova 2016, Kuznetsov 2016, Roychoudhury 2017, Kuznetsova 2018a, Beaver 2015, Kuznetsova 2018b, Batebi 2018]
- APEX1 (P27695) (human sequence); Homo sapiens [Tell 2008]
- APEX1 (P27695), APEX2 (Q9UBZ4); Homo sapiens [Laev 2017]
- Apex1 (P28352); Mus musculus [Adhikari 2012, Dyrkheeva 2016]
- APN1 (F6KAZ5); Toxoplasma gondii [Onyango 2011]
- APN1 (P22936); Saccharomyces cerevisiae, Saccharomyces cerevisiae ATCC 204508 / S288c [Ho 2007, Dyakonova 2015, Dyakonova 2018]
- apn1 (P50525) (identification of a new 5' exon, exon 1, in the apn1 gene. The inactivity of Schizosaccharomyces pombe Apn1 is due to a nonsense mutation in the fifth codon of this exon. Reversion of this mutation restores the AP endonuclease activity of Apn1. The apn1 nonsense mutation is only found in laboratory strains derived from L972 h- and not in unrelated isolates of Schizosaccharomyces pombe. Since all Schizosaccharomyces pombe laboratory strains originate from L972 h-, it appears that all experiments involving Schizosaccharomyces pombe have been conducted in an apn1- mutant strain with a corresponding DNA repair deficiency); Schizosaccharomyces pombe [Laerdahl 2011]
- nei (P50465); Escherichia coli [Kropachev 2006]
- nfo (Q5KX27); Geobacillus kaustophilus [Asano 2011]
- nth (P0AB83); Escherichia coli [Kuznetsov 2015]
- NTH1 (Q9SIC4); Arabidopsis thaliana [Roldan-Arjona 2000]
- Nthl1 (O35980); Mus musculus [Sarker 1998]
- NTHL1 (P78549); Homo sapiens [Hilbert 1997, Ikeda 1998]
- O15922; Leishmania major [Vidal 2007]
- ogg (F0NEW7); Sulfolobus islandicus, Sulfolobus islandicus Rey15A [Yan 2017]
- ogg (O29876); Archaeoglobus fulgidus [Chung 2001]
- ogg (Q58134); Methanocaldococcus jannaschii, Methanocaldococcus jannaschii DSM 2661 [Gogos 1999, Faucher 2010]
- OGG1 (O15527); Homo sapiens [Aburatani 1997]
- OGG1 (O15527) (recombinant); Homo sapiens [van der Kemp 2004]
- PAE2237 (Q8ZVK6); Pyrobaculum aerophilum, Pyrobaculum aerophilum DSM 7523 [Lingaraju 2009, Sartori 2004, Lingaraju 2005]
- PF0258 (Q8U437); Pyrococcus furiosus [Kiyonari 2009]
- Q9ZJ98 (i.e. Campylobacter pylori); Helicobacter pylori, Helicobacter pylori J99 / ATCC 700824 [Turgimbayeva 2018]
- smnA (Q9AIV4); Streptococcus mutans, Streptococcus mutans GS-5 [Faustoferri 2005]
- T1SGV2, T1SHD4; Trypanosoma cruzi, Trypanosoma cruzi Dm28c [Sepulveda 2014]
- xthA (P96273); Mycobacterium tuberculosis, Mycobacterium tuberculosis ATCC 25618, Mycobacterium tuberculosis H37Rv [Khanam 2015]

Reaction and mechanism:
- the C-O-P bond 3' to the apurinic or apyrimidinic site in DNA is broken by a beta-elimination reaction, leaving a 3'-terminal unsaturated sugar and a product with a terminal 5'-phosphate (T4 endonuclease V (EC 3.1.25.1) possesses both pyrimidine dimer DNA glycosylase activity and apurinic/apyrimidinic DNA endonuclease (EC 4.2.99.18) activity in a single polypeptide chain); Tequatrovirus T4 [Nakabeppu 1981]
- the C-O-P bond 3' to the apurinic or apyrimidinic site in DNA is broken by a beta-elimination reaction, leaving a 3'-terminal unsaturated sugar and a product with a terminal 5'-phosphate (mechanism); Escherichia coli, Tequatrovirus T4, Bos taurus, Homo sapiens [Kim 1988, Doetsch 1986, Kow 1987, Mguyen 2000, Micolas 1998, Purmal 1996]

Natural substrates and products:
- AP endo acts by a one-step associative phosphoryl transfer mechanism on a THF-containing substrate; Homo sapiens [Mundle 2009]
- AP endo acts on many types of DNA substrate molecules but demonstrates the most robust activity when acting as a class II AP endonuclease; Homo sapiens [Mundle 2009]
- AP endonuclease Ape1 is involved in the nucleotide incision repair pathway; Homo sapiens [Gros 2004]
- APE/Ref-1 act as tuning molecule in activated B-cells; Mus musculus [Merluzzi 2008]
- APE/Ref-1 affect the cell cycle by inducing nucleus-cytoplasm translocation of the cyclin-dependent kinase inhibitor p21; Mus musculus [Merluzzi 2008]
- APE/Ref-1 is a critical component of the hypoxia-inducible transcriptional complex that interacts with hypoxia-inducible factor-1 and p300; Homo sapiens [Yang 2008]
- APE/Ref-1 is a key regulator, it markedly induces and efficiently protects melanocytes from oxidative damage by inducing the antiapoptotic machinery and stimulating cell survival; Homo sapiens [Yang 2008]
- APE1 appears to have endonucleolytic activity as a repair enzyme within the nucleotide incision repair pathway; Homo sapiens [Zawahir 2009]
- APE1 binds with the highest efficiency to DNA substrate containing 5'-sugar phosphate group in the nick/gap; Mus musculus [Dyrkheeva 2008]
- APE1 can incise DNA at the 5'-position of oxidized pyrimidine bases such as 5,6-dihydro-thymine or 5,6-dihydro-2'-deoxyuracil (DHU), thus initiating a repair process known as nucleotide incision repair (NIR); Homo sapiens [Castillo-Acosta 2009]
- APE1 exhibits 3'-phosphodiesterase, 3'-phosphatase, and 3'-5'-exonuclease activities; Mus musculus [Dyrkheeva 2008]
- APE1 exonuclease function appears to be modulated by the other BER proteins DNA polymerase beta and poly(ADP-ribose) polymerase 1. Excess APE1 over DNA polymerase beta may allow APE1 to perform both exonuclease function and stimulation of strand-displacement DNA synthesis by DNA polymerase beta; Homo sapiens [Sukhanova 2005]
- APE1 has DNA 3'-phosphatase activity in vitro and 3' to 5' exonuclease activity, which could be physiologically relevant in the removal of mismatched or damaged nucleotides incorporated during the synthesis step of BER; Homo sapiens [Castillo-Acosta 2009]
- APE1 has been identified as a protein capable of nuclear redox activity, inducing the DNA binding activity of several transcription factors, such as activator protein-1, nuclear factor-kappaB, Myb, polyoma virus enhancer-binding protein-2, HLF, nuclear factor-Y, early growth response protein-1, hypoxia inducible factor-1alpha, ATF/CREB family, p53, and Pax proteins. In each case, this effect is accomplished by maintaining the cysteine residues of the transcription factors in the reduced state.; Homo sapiens [Tell 2008]
- APE1 hydrolytically cleaves the phosphodiester backbone 5' to the AP site, leaving a 3'-hydroxyl and a 5'-abasic deoxyribose phosphate to be processed by the subsequent cascade of BER enzymes; Homo sapiens [Zawahir 2009]
- APE1 is a fundamental protein in this essential repair pathway and is thought to be responsible for more than 95% of total AP endonuclease activity in human cell culture extracts; Homo sapiens [Zawahir 2009]
- APE1 is also named as redox effector factor-1 because of its redox abilities on different redox-regulated transcription factors; Homo sapiens [Zhao 2008]
- APE1 is directly responsible for the control of the intracellular ROS levels through its inhibitory effect on Rac1, the regulatory subunit of a membrane nonphagocytic NADPH oxidase system.; Homo sapiens [Tell 2008]
- APE1 is one of the candidates for the role of base excision repair (BER) pathway coordinator, which controls the whole process. APE1 participates in stimulation of activity of BER enzymes; Mus musculus [Dyrkheeva 2008]
- APE1 promotes the removal of a TNR hairpin during BER of a base lesion in the hairpin loop region. This is accomplished by the 3'-5'-exonuclease activity of the enzyme that cleaved the upstream 3'-region exonucleolytically, resolving the double-flap intermediate and preventing TNR expansions. APE1 significantly stimulates the ligation activity of LIG I to specifically facilitate the completion of hairpin removal. This is the first evidence of APE1 preventing TNR expansions by facilitating hairpin removal; Homo sapiens [Beaver 2015]
- APE1 recognizes AP sites in DNA that arise either spontaneously or as enzymatic products of DNA repair glycosylases that excise substrate base lesions as part of the base excision repair (BER) response. Subsequent to damage recognition, the chemistry central to the function of APE1 is wateractivated by a Mg2+ ion followed by hydrolytic cleavage of the phosphodiester bond immediately 5' to the abasic site; Homo sapiens [Lipton 2008]

References:
[Nakabeppu 1981] Nakabeppu, Y.; Sekiguchi, M. Physical association of pyrimidine dimer DNA glycosylase and apurinic/apyrimidinic DNA endonuclease essential for repair of ultraviolet-damaged DNA (1981), Proc. Natl. Acad. Sci. USA, 78, 2742-2746.
[Kim 1988] Kim, J.; Linn, S. The mechanism of action of E. coli endonuclease III and T4 UV endonuclease (endonuclease V) at AP sites (1988), Nucleic Acids Res., 16, 1135-1141.
[Tomkinson 1988] Tomkinson, A.E.; Bonk, R.T.; Linn, S. Mitochondrial endonuclease activities specific for apurinic/apyrimidinic sites in DNA from mouse cells (1988), J. Biol. Chem., 263, 12532-12537.
[Bailly 1987] Bailly, V.; Verly, W.G. Escherichia coli endonuclease III is not an endonuclease but a beta-elimination catalyst (1987), Biochem. J., 242, 565-572.
[Manoharan 1988] Manoharan, M.; Mazumder, A.; Ranson, S.C.; Gerlt, J.A.; Bolton, P.H. Mechanism of UV endonuclease V cleavage of abasic sites in DNA determined by 13C labeling (1988), J. Am. Chem. Soc., 110, 2690-2691.
[Gossard 1978] Gossard, F.; Verly, W.G. Properties of the main endonucleases specific for apurinic sites of Escherichia coli (endonuclease VI) (1978), Eur. J. Biochem., 82, 321-332.
[Katcher 1983] Katcher, H.L.; Wallace, S.S. Characterization of Escherichia coli x-ray endonuclease, endonulease II (1983), Biochemistry, 22, 4071-4081.
[Brent 1983] Brent, T.P. Properties of a human lymphoblast AP-endonuclease asociated with activity for DAN damaged by ultraviolet light, gamma-rays, or osmium tetroxide (1983), Biochemistry, 22, 4507-4512.
[Robson 1991] Robson, C.N.; Hickson, I.D. Isolation of cDNA clones encoding a human apurinic/apyrimidinic endonuclease that corrects DNA repair and mutagenesis defects in E. coli xth (exonuclease III) mutants (1991), Nucleic Acids Res., 19, 5519-5523.
[Demple 1991] Demple, B.; Herman, T.; Chen, D.S. Cloning and expression of APE, the cDNA encoding the major human apurinic exonuclease: definition of a family of DNA repair enzymes (1991), Proc. Natl. Acad. Sci. USA, 88, 11450-11454.
[Cheng 1992] Cheng, X.; Bunville, J.; Patterson, T.A. Nucleotide sequence of cDNA for a apurinic/apyrimidinic endonuclease from HeLa cells (1992), Nucleic Acids Res., 20, 370.
[Henner 1987] Henner, W.D.; Kiker, N.P.; Jorgensen, T.J.; Munck, J.N. Purification and amino-terminal amino acid sequence of an apurinic/apyrimidinic endonuclease from calf thymus (1987), Nucleic Acids Res., 15, 5529-5544.
[Doetsch 1986] Doetsch, P.W.; Helland, D.E.; Haseltine, W.A. Mechanism of action of a mammalian DNA repair endonuclease (1986), Biochemistry, 25, 2212-2220.
[Kow 1987] Kow, Y.W.; Wallace, S.S. Mechanismm of action of Escherichia coli endonuclease III (1987), Biochemistry, 26, 8200-8206.
[Asahara 1989] Asahara, H.; Wistort, P.M.; Bank, J.F.; Bakerian, R.H.; Cunningham, R.P. Purification and characterization of Escherichia coli endonuclease III from the cloned m gene (1989), Biochemistry, 28, 4444-4449.
[Cunningham 1989] Cunningham, R.P.; Asahara, H.; Bank, J.F.; Scholes, C.P.; Salerno, J.C.; Surerus, K.; Münck, E.; McCracken, J.; Peisach, J.; Emptage, M.H. Endonuclease is an iron-sulfur protein (1989), Biochemistry, 28, 4450-4455.
[Dizdaroglu 1993] Dizdaroglu, M.; Laval, J.; Boiteux, S. Substrate specificity of the Escherichia coli endonuclease III: Excision of thymine- and cytosine-derived lesions in DNA produced by radiation-generated free radicals (1993), Biochemistry, 32, 12105-12111.
[Fu 1992] Fu, W.; O'Handley, S.; Cunningham, R.P.; Johnson, M.K. The role of the iron-sulfur cluster in Escherichia cloli endonuclease III. A resonance Raman strudy (1992), J. Biol. Chem., 267, 16135-16137.
[Kuo 1992] Kuo, C.F.; McRee, D.E.; Cunningham, R.P.; Tainer, J.A. Crystallization and crystallographic characterization of the iron-sulfur-containing DNA-repair enzyme endonuclease III form Escherichia coli (1992), J. Mol. Biol., 227, 347-351.
[Helland 1986] Helland, D.E.; Doetsch, P.W.; Haseltine, W.A. Substrate specificity of a mammalian DNA repair endonuclease that recognizes oxidative base damage (1986), Mol. Cell. Biol., 6, 1983-1990.
[Warner 1981] Warner, H.R.; Persson, M.L.; Bensen, R.J.; Mosbaugh, D.W.; Linn, S. Selective inhibition by harmane of apurinic/apyrimidinic endonuclease activity of phage T4-induced UV endonuclease (1981), Nucleic Acids Res., 9, 6083-6092.
[Kim 1993] Kim, Y.S.; Oh, S.H. Purification and some properties of apurinic/apyrimidinic DNA endonucleases in rat liver (1993), Int. J. Biochem., 25, 1925-1933.
[Aburatani 1997] Aburatani, H.; Hippo, Y.; Ishida, T.; Takashima, R.; Matsuba, C.; Kodama, T.; Takao, M.; Yasui, A.; Yamamoto, K.; Asano, M. Cloning and characterization of mammalian 8-hydroxyguanine-specific DNA glycosylase/apurinic, apyrimidinic lyase, a functional mutM homologue (1997), Cancer Res., 57, 2151-2156.
[Hahn 1999] Hahn, K.; Faustoferri, R.C.; Quivey, R.G., Jr. Induction of an AP endonuclease activity in Streptococcus mutans during growth at low pH (1999), Mol. Microbiol., 31, 1489-1498.
[Hilbert 1997] Hilbert, T.P.; Chaung, W.; Boorstein, R.J.; Cunningham, R.P.; Teebor, G.W. Cloning and expression of the cDNA encoding the human homolog of the DNA repair enzyme, Escherichia coli endonuclease III (1997), J. Biol. Chem., 272, 6733-6740.
[Ikeda 1998] Ikeda, S.; Biswas, T.; Roy, R.; Izumi, T.; Boldogh, I.; Kurosky, A.; Sarker, A.H.; Seki, S.; Mitra, S. Purification and characterization of human NTH1, a homolog of Escherichia coli endonuclease III. Direct identification of Lys-212 as the active nucleophilic residue (1998), J. Biol. Chem., 273, 21585-21593.
[Mguyen 2000] Mguyen, L.H.; Barsky, D.; Erzberger, J.P.; Wilson, D.M., 3rd Mapping the protein-DNA interface and the metal-binding site of the major human apurinic/apyrimidinic endonuclease (2000), J. Mol. Biol., 298, 447-459.
[Micolas 1998] Micolas, E.; Beggs, J.M.; Haltiwanger, B.M.; Taraschi, T.F. A new class of DNA glycosylase/apurinic/apyrimidinic lyases that act on specific adenines in single-stranded DNA (1998), J. Biol. Chem., 273, 17216-17220.
[Purmal 1996] Purmal, A.A.; Rabow, L.E.; Lampman, G.W.; Cunningham, R.P.; Kow, Y.W. A common mechanism of action for the N-glycosylase activity of DNA N-glycosylase/AP lyases from E. coli and T4 (1996), Mutat. Res., 364, 193-207.
[Roldan-Arjona 2000] Roldan-Arjona, T.; Garcia-Ortiz, M.V.; Ruiz-Rubio, M.; Ariza, R.R. cDNA cloning, expression and functional characterization of an Arabidopsis thaliana homologue of the Escherichia coli DNA repair enzyme endonuclease III (2000), Plant Mol. Biol., 44, 43-52.
[Sarker 1998] Sarker, A.H.; Ikeda, S.; Nakano, H.; Terato, H.; Ide, H.; Imai, K.; Akiyama, K.; Tsutsui, K.; Bo, Z.; Kubo, K.; Yamamoto, K.; Yasui, A.; Yoshida, M.C.; Seki, S. Cloning and characterization of a mouse homologue (mNthl1) of Escherichia coli endonuclease III (1998), J. Mol. Biol., 282, 761-774.
[Khurshid 2005] Khurshid, R.; Salim, A.; Abbasi, A. Three-dimensional structure prediction of bovine AP lyase, BAP1: prediction of interaction with DNA and alterations as a result of Arg176-->Ala, Asp282-->Ala, and His308-->Asn mutations (2005), Biochem. Biophys. Res. Commun., 326, 711-717.
[Izumi 2004] Izumi, T.; Schein, C.H.; Oezguen, N.; Feng, Y.; Braun, W. Effects of backbone contacts 3' to the abasic site on the cleavage and the product binding by human apurinic/apyrimidinic endonuclease (APE1) (2004), Biochemistry, 43, 684-689.
[Faustoferri 2005] Faustoferri, R.C.; Hahn, K.; Weiss, K.; Quivey, R.G., Jr. Smx nuclease is the major, low-pH-inducible apurinic/apyrimidinic endonuclease in Streptococcus mutans (2005), J. Bacteriol., 187, 2705-2714.
[van der Kemp 2004] van der Kemp, P.A.; Charbonnier, J.B.; Audebert, M.; Boiteux, S. Catalytic and DNA-binding properties of the human Ogg1 DNA N-glycosylase/AP lyase: biochemical exploration of H270, Q315 and F319, three amino acids of the 8-oxoguanine-binding pocket (2004), Nucleic Acids Res., 32, 570-578.
[Gros 2004] Gros, L.; Ishchenko, A.A.; Ide, H.; Elder, R.H.; Saparbaev, M.K. The major human AP endonuclease (Ape1) is involved in the nucleotide incision repair pathway (2004), Nucleic Acids Res., 32, 73-81.
[Sukhanova 2005] Sukhanova, M.V.; Khodyreva, S.N.; Lebedeva, N.A.; Prasad, R.; Wilson, S.H.; Lavrik, O.I. Human base excision repair enzymes apurinic/apyrimidinic endonuclease 1 (APE1), DNA polymerase b and poly(ADP-ribose) polymerase 1: interplay between strand-displacement DNA synthesis and proofreading exonuclease activity (2005), Nucleic Acids Res., 33, 1222-1229.
[Jackson 2005] Jackson, E.B.; Theriot, C.A.; Chattopadhyay, R.; Mitra, S.; Izumi, T. Analysis of nuclear transport signals in the human apurinic/apyrimidinic endonuclease (APE1/Ref1) (2005), Nucleic Acids Res., 33, 3303-3312.
[Kropachev 2006] Kropachev, K.Y.; Zharkov, D.O.; Grollman, A.P. Catalytic mechanism of Escherichia coli endonuclease VIII: roles of the intercalation loop and the zinc finger (2006), Biochemistry, 45, 12039-12049.
[Raffoul 2007] Raffoul, J.J.; Banerjee, S.; Singh-Gupta, V.; Knoll, Z.E.; Fite, A.; Zhang, H.; Abrams, J.; Sarkar, F.H.; Hillman, G.G. Down-regulation of apurinic/apyrimidinic endonuclease 1/redox factor-1 expression by soy isoflavones enhances prostate cancer radiotherapy in vitro and in vivo (2007), Cancer Res., 67, 2141-2149.
[Vidal 2007] Vidal, A.E.; Harkiolaki, M.; Gallego, C.; Castillo-Acosta, V.M.; Ruiz-Perez, L.M.; Wilson, K.; Gonzalez-Pacanowska, D. Crystal structure and DNA repair activities of the AP endonuclease from Leishmania major (2007), J. Mol. Biol., 373, 827-838.
[Ho 2007] Ho, R.; Rachek, L.I.; Xu, Y.; Kelley, M.R.; LeDoux, S.P.; Wilson, G.L. Yeast apurinic/apyrimidinic endonuclease Apn1 protects mammalian neuronal cell line from oxidative stress (2007), J. Neurochem., 102, 13-24.
[Redrejo-Rodriguez 2006] Redrejo-Rodriguez, M.; Garcia-Escudero, R.; Yanez-Munoz, R.J.; Salas, M.L.; Salas, J. African swine fever virus protein pE296R is a DNA repair apurinic/apyrimidinic endonuclease required for virus growth in swine macrophages (2006), J. Virol., 80, 4847-4857.
[Chattopadhyay 2006] Chattopadhyay, R.; Wiederhold, L.; Szczesny, B.; Boldogh, I.; Hazra, T.K.; Izumi, T.; Mitra, S. Identification and characterization of mitochondrial abasic (AP)-endonuclease in mammalian cells (2006), Nucleic Acids Res., 34, 2067-2076.
[Peddi 2006] Peddi, S.R.; Chattopadhyay, R.; Naidu, C.V.; Izumi, T. The human apurinic/apyrimidinic endonuclease-1 suppresses activation of poly(adp-ribose) polymerase-1 induced by DNA single strand breaks (2006), Toxicology, 224, 44-55.
[Tell 2008] Tell, G.; Quadrifoglio, F.; Tiribelli, C.; Kelley, M.R. The Many Functions of APE1/Ref-1: Not Only a DNA Repair Enzyme (2008), Antioxid. Redox Signal., 11, 601-619.
[Yang 2008] Yang, S.; Meyskens, F.L. Apurinic/apyrimidinic endonuclease /redox effector factor-1 (APE/Ref-1) a unique target for the prevention and treatment of human melanoma (2008), Antioxid. Redox Signal., 11, 639-650.
[Mundle 2009] Mundle, S.T.; Delaney, J.C.; Essigmann, J.M.; Strauss, P.R. Enzymatic mechanism of human apurinic/apyrimidinic endonuclease against a THF AP site model substrate (2009), Biochemistry, 48, 19-26.
[Dyrkheeva 2008] Dyrkheeva, N.S.; Khodyreva, S.N.; Lavrik, O.I. Interaction of APE1 and other repair proteins with DNA duplexes imitating intermediates of DNA repair and replication (2008), Biochemistry (Moscow), 73, 261-272.
[Jiang 2008] Jiang, Y.; Guo, C.; Vasko, M.R.; Kelley, M.R. Implications of apurinic/apyrimidinic endonuclease in reactive oxygen signaling response after cisplatin treatment of dorsal root ganglion neurons (2008), Cancer Res., 68, 6425-6434.
[Schmiedel 2009] Schmiedel, R.; Kuettner, E.B.; Keim, A.; Straeter, N.; Greiner-Stoeffele, T. Structure and function of the abasic site specificity pocket of an AP endonuclease from Archaeoglobus fulgidus (2009), DNA Repair, 8, 219-231.
[Tomasi 2009] Tomasi, M.L.; Iglesias-Ara, A.; Yang, H.; Ramani, K.; Feo, F.; Pascale, M.R.; Luz Martinez-Chantar, M.; Mato, J.M.; Lu, S.C. S-adenosylmethionine regulates apurinic/apyrimidinic endonuclease 1 stability: implication in hepatocarcinogenesis (2009), Gastroenterology, 136, 1025-1036.
[Lipton 2008] Lipton, A.S.; Heck, R.W.; Primak, S.; McNeill, D.R.; Wilson, D.M.; Ellis, P.D. Characterization of Mg2+ binding to the DNA repair protein apurinic/apyrimidic endonuclease 1 via solid-state 25Mg NMR spectroscopy (2008), J. Am. Chem. Soc., 130, 9332-9341.
[Ibarra 2008] Ibarra, J.R.; Orozco, A.D.; Rojas, J.A.; Lopez, K.; Setlow, P.; Yasbin, R.E.; Pedraza-Reyes, M. Role of the Nfo and ExoA apurinic/apyrimidinic endonucleases in repair of DNA damage during outgrowth of Bacillus subtilis spores (2008), J. Bacteriol., 190, 2031-2038.
[Zhao 2008] Zhao, J.; Gao, F.; Zhang, Y.; Wei, K.; Liu, Y.; Deng, X. Bcl2 inhibits abasic site repair by down-regulating APE1 endonuclease activity (2008), J. Biol. Chem., 283, 9925-9932.
[Zawahir 2009] Zawahir, Z.; Dayam, R.; Deng, J.; Pereira, C.; Neamati, N. Pharmacophore guided discovery of small-molecule human apurinic/apyrimidinic endonuclease 1 inhibitors (2009), J. Med. Chem., 52, 20-32.
[Merluzzi 2008] Merluzzi, S.; Gri, G.; Gattei, V.; Pagano, M.; Pucillo, C. APE/Ref-1 makes fine-tuning of CD40-induced B cell proliferation (2008), Mol. Immunol., 45, 3731-3739.
[Georgiadis 2008] Georgiadis, M.M.; Luo, M.; Gaur, R.K.; Delaplane, S.; Li, X.; Kelley, M.R. Evolution of the redox function in mammalian apurinic/apyrimidinic endonuclease (2008), Mutat. Res., 643, 54-63.
[Castillo-Acosta 2009] Castillo-Acosta, V.M.; Ruiz-Perez, L.M.; Yang, W.; Gonzalez-Pacanowska, D.; Vidal, A.E. Identification of a residue critical for the excision of 3-blocking ends in apurinic/apyrimidinic endonucleases of the Xth family (2009), Nucleic Acids Res., 37, 1829-1842.
[Dagci 2008] Dagci, T.; Armagan, G.; Konyalioglu, S.; Yalcin, A. Alterations in the expression of the apurinic/apyrimidinic endonuclease-1/redox factor-1 (APE/Ref-1) and DNA damage in the caudal region of acute and chronic spinal cord injured rats treated by embryonic neural stem cells (2008), Physiol. Res., 58, 427-434.
[Kiyonari 2009] Kiyonari, S.; Tahara, S.; Shirai, T.; Iwai, S.; Ishino, S.; Ishino, Y. Biochemical properties and base excision repair complex formation of apurinic/apyrimidinic endonuclease from Pyrococcus furiosus (2009), Nucleic Acids Res., 37, 6439-6453.
[Stetler 2010] Stetler, R.A.; Gao, Y.; Zukin, R.S.; Vosler, P.S.; Zhang, L.; Zhang, F.; Cao, G.; Bennett, M.V.; Chen, J. Apurinic/apyrimidinic endonuclease APE1 is required for PACAP-induced neuroprotection against global cerebral ischemia (2010), Proc. Natl. Acad. Sci. USA, 107, 3204-3209.
[Redrejo-Rodriguez 2009] Redrejo-Rodriguez, M.; Ishchenko, A.A.; Saparbaev, M.K.; Salas, M.L.; Salas, J. African swine fever virus AP endonuclease is a redox-sensitive enzyme that repairs alkylating and oxidative damage to DNA (2009), Virology, 390, 102-109.
[Asano 2011] Asano, R.; Ishikawa, H.; Nakane, S.; Nakagawa, N.; Kuramitsu, S.; Masui, R. An additional C-terminal loop in endonuclease IV, an apurinic/apyrimidinic endonuclease, controls binding affinity to DNA (2011), Acta Crystallogr. Sect. D, 67, 149-155.
[Jedinak 2011] Jedinak, A.; Dudhgaonkar, S.; Kelley, M.R.; Sliva, D. Apurinic/Apyrimidinic endonuclease 1 regulates inflammatory response in macrophages (2011), Anticancer Res., 31, 379-385.
[Yu 2010] Yu, E.; Gaucher, S.P.; Hadi, M.Z. Probing conformational changes in Ape1 during the progression of base excision repair (2010), Biochemistry, 49, 3786-3796.
[Kanazhevskaya 2010] Kanazhevskaya, L.Y.; Koval, V.V.; Zharkov, D.O.; Strauss, P.R.; Fedorova, O.S. Conformational transitions in human AP endonuclease 1 and its active site mutant during abasic site repair (2010), Biochemistry, 49, 6451-6461.
[Su 2011] Su, D.; Delaplane, S.; Luo, M.; Rempel, D.; Vu, B.; Kelley, M.; Gross, M.; Georgiadis, M. Interactions of apurinic/apyrimidinic endonuclease with a redox inhibitor: Evidence for an alternate conformation of the enzyme (2011), Biochemistry, 50, 82-92.
[Laerdahl 2011] Laerdahl, J.K.; Korvald, H.; Nilsen, L.; Dahl-Michelsen, K.; Rognes, T.; Bjoras, M.; Alseth, I. Schizosaccharomyces pombe encodes a mutated AP endonuclease 1 (2011), DNA Repair, 10, 296-305.
[Onyango 2011] Onyango, D.O.; Naguleswaran, A.; Delaplane, S.; Reed, A.; Kelley, M.R.; Georgiadis, M.M.; Sullivan, W.J. Base excision repair apurinic/apyrimidinic endonucleases in apicomplexan parasite Toxoplasma gondii (2011), DNA Repair, 10, 466-475.
[Borjigin 2010] Borjigin, M.; Martinez, B.; Purohit, S.; de la Rosa, G.; Arenaz, P.; Stec, B. Chinese hamster apurinic/apyrimidinic endonuclease (chAPE1) expressed in sf9 cells reveals that its endonuclease activity is regulated by phosphorylation (2010), FEBS J., 277, 4732-4740.
[Moeller 2011] Moeller, R.; Setlow, P.; Pedraza-Reyes, M.; Okayasu, R.; Reitz, G.; Nicholson, W. Role of the Nfo and ExoA apurinic/apyrimidinic endonucleases in radiation resistance and radiation-induced mutagenesis of Bacillus subtilis spores (2011), J. Bacteriol., 193, 2875-2879.
[Guikema 2011] Guikema, J.E.; Gerstein, R.M.; Linehan, E.K.; Cloherty, E.K.; Evan-Browning, E.; Tsuchimoto, D.; Nakabeppu, Y.; Schrader, C.E. Apurinic/apyrimidinic endonuclease 2 is necessary for normal B cell development and recovery of lymphoid progenitors after chemotherapeutic challenge (2011), J. Immunol., 186, 1943-1950.
[Kim 2011] Kim, W.C.; Berquist, B.R.; Chohan, M.; Uy, C.; Wilson, D.M.; Lee, C.H. Characterization of the endoribonuclease active site of human apurinic/apyrimidinic endonuclease 1 (2011), J. Mol. Biol., 411, 960-971.
[Cho 2010] Cho, K.J.; Kim, H.J.; Park, S.C.; Kim, H.W.; Kim, G.W. Decisive role of apurinic/apyrimidinic endonuclease/Ref-1 in initiation of cell death (2010), Mol. Cell. Neurosci., 45, 267-276.
[Banos 2010] Banos, B.; Villar, L.; Salas, M.; de Vega, M. Intrinsic apurinic/apyrimidinic (AP) endonuclease activity enables Bacillus subtilis DNA polymerase X to recognize, incise, and further repair abasic sites (2010), Proc. Natl. Acad. Sci. USA, 107, 19219-19224.
[Lingaraju 2009] Lingaraju, G.M.; Prota, A.E.; Winkler, F.K. Mutational studies of Pa-AGOG DNA glycosylase from the hyperthermophilic crenarchaeon Pyrobaculum aerophilum (2009), DNA Repair, 8, 857-864.
[Gogos 1999] Gogos, A.; Clarke, N.D. Characterization of an 8-oxoguanine DNA glycosylase from Methanococcus jannaschii (1999), J. Biol. Chem., 274, 30447-30450.
[Faucher 2010] Faucher, F.; Wallace, S.S.; Doublié, S. The C-terminal lysine of Ogg2 DNA glycosylases is a major molecular determinant for guanine/8-oxoguanine distinction (2010), J. Mol. Biol., 397, 46-56.
[Chung 2001] Chung, J.H.; Suh, M.J.; Park, Y.I.; Tainer, J.A.; Han, Y.S. Repair activities of 8-oxoguanine DNA glycosylase from Archaeoglobus fulgidus, a hyperthermophilic archaeon (2001), Mutat. Res., 486, 99-111.
[Sartori 2004] Sartori, A.A.; Lingaraju, G.M.; Hunziker, P.; Winkler, F.K.; Jiricny, J. Pa-AGOG, the founding member of a new family of archaeal 8-oxoguanine DNA-glycosylases (2004), Nucleic Acids Res., 32, 6531-6539.
[Lingaraju 2005] Lingaraju, G.M.; Sartori, A.A.; Kostrewa, D.; Prota, A.E.; Jiricny, J.; Winkler, F.K. A DNA glycosylase from Pyrobaculum aerophilum with an 8-oxoguanine binding mode and a noncanonical helix-hairpin-helix structure (2005), Structure, 13, 87-98.
[Manvilla 2013] Manvilla, B.A.; Pozharski, E.; Toth, E.A.; Drohat, A.C. Structure of human apurinic/apyrimidinic endonuclease 1 with the essential Mg2+ cofactor (2013), Acta Crystallogr. Sect. D, 69, 2555-2562.
[Srinivasan 2012] Srinivasan, A.; Wang, L.; Cline, C.J.; Xie, Z.; Sobol, R.W.; Xie, X.Q.; Gold, B. Identification and characterization of human apurinic/apyrimidinic endonuclease-1 inhibitors (2012), Biochemistry, 51, 6246-6259.
[Charret 2012] Charret, K.S.; Requena, C.E.; Castillo-Acosta, V.M.; Ruiz-Perez, L.M.; Gonzalez-Pacanowska, D.; Vidal, A.E. Trypanosoma brucei AP endonuclease 1 has a major role in the repair of abasic sites and protection against DNA-damaging agents (2012), DNA Repair, 11, 53-64.
[Sepulveda 2014] Sepulveda, S.; Valenzuela, L.; Ponce, I.; Sierra, S.; Bahamondes, P.; Ramirez, S.; Rojas, V.; Kemmerling, U.; Galanti, N.; Cabrera, G. Expression, functionality, and localization of apurinic/apyrimidinic endonucleases in replicative and non-replicative forms of Trypanosoma cruzi (2014), J. Cell. Biochem., 115, 397-409.
[Adhikari 2012] Adhikari, S.; Manthena, P.V.; Kota, K.K.; Karmahapatra, S.K.; Roy, G.; Saxena, R.; Uren, A.; Roy, R. A comparative study of recombinant mouse and human apurinic/apyrimidinic endonuclease (2012), Mol. Cell. Biochem., 362, 195-201.
[Broxson 2014] Broxson, C.; Hayner, J.N.; Beckett, J.; Bloom, L.B.; Tornaletti, S. Human AP endonuclease inefficiently removes abasic sites within G4 structures compared to duplex DNA (2014), Nucleic Acids Res., 42, 7708-7719.
[Joldybayeva 2014] Joldybayeva, B.; Prorok, P.; Grin, I.R.; Zharkov, D.O.; Ishenko, A.A.; Tudek, B.; Bissenbaev, A.K.; Saparbaev, M. Cloning and characterization of a wheat homologue of apurinic/apyrimidinic endonuclease Ape1L (2014), PLoS ONE, 9, e92963.
[Madlener 2013] Madlener, S.; Stroebel, T.; Vose, S.; Saydam, O.; Price, B.D.; Demple, B.; Saydam, N. Essential role for mammalian apurinic/apyrimidinic (AP) endonuclease Ape1/Ref-1 in telomere maintenance (2013), Proc. Natl. Acad. Sci. USA, 110, 17844-17849.
[Yan 2017] Yan, Z.; Yuan, Z.; Ni, J.; Gu, L.; Shen, Y. Crystal structure of the crenarchaeal ExoIII AP endonuclease SisExoIII reveals a conserved disulfide bond endowing the protein with thermostability (2017), Biochem. Biophys. Res. Commun., 490, 774-779 .
[Dyrkheeva 2016] Dyrkheeva, N.S.; Lebedeva, N.A.; Lavrik, O.I. AP endonuclease 1 as a key enzyme in repair of apurinic/apyrimidinic sites (2016), Biochemistry (Moscow), 81, 951-967 .
[Dyakonova 2015] Dyakonova, E.S.; Koval, V.V.; Lomzov, A.A.; Ishchenko, A.A.; Fedorova, O.S. The role of His-83 of yeast apurinic/apyrimidinic endonuclease Apn1 in catalytic incision of abasic sites in DNA (2015), Biochim. Biophys. Acta, 1850, 1297-1309 .
[Ilina 2018] Ilina, E.S.; Khodyreva, S.N.; Lavrik, O.I. Unusual interaction of human apurinic/apyrimidinic endonuclease 1 (APE1) with abasic sites via the Schiff-base-dependent mechanism (2018), Biochimie, 150, 88-99 .
[Dyakonova 2018] Dyakonova, E.S.; Koval, V.V.; Lomzov, A.A.; Ishchenko, A.A.; Fedorova, O.S. Apurinic/apyrimidinic endonuclease Apn1 from Saccharomyces cerevisiae is recruited to the nucleotide incision repair pathway Kinetic and structural features (2018), Biochimie, 152, 53-62 .
[Laev 2017] Laev, S.S.; Salakhutdinov, N.F.; Lavrik, O.I. Inhibitors of nuclease and redox activity of apurinic/apyrimidinic endonuclease 1/redox effector factor 1 (APE1/Ref-1) (2017), Bioorg. Med. Chem., 25, 2531-2544 .
[Jiang 2015] Jiang, X.; Shan, J.; Dai, N.; Zhong, Z.; Qing, Y.; Yang, Y.; Zhang, S.; Li, C.; Sui, J.; Ren, T.; Li, M.; Wang, D. Apurinic/apyrimidinic endonuclease 1 regulates angiogenesis in a transforming growth factor beta-dependent manner in human osteosarcoma (2015), Cancer Sci., 106, 1394-1401 .
[Guerreiro 2016] Guerreiro, P.S.; Estacio, S.G.; Antunes, F.; Fernandes, A.S.; Pinheiro, P.F.; Costa, J.G.; Castro, M.; Miranda, J.P.; Guedes, R.C.; Oliveira, N.G. Structure-based virtual screening toward the discovery of novel inhibitors of the DNA repair activity of the human apurinic/apyrimidinic endonuclease 1 (2016), Chem. Biol. Drug Des., 88, 915-925 .
[Kotera 2015] Kotera, N.; Poyer, F.; Granzhan, A.; Teulade-Fichou, M.P. Efficient inhibition of human AP endonuclease 1 (APE1) via substrate masking by abasic site-binding macrocyclic ligands (2015), Chem. Commun. (Camb.), 51, 15948-15951 .
[Kladova 2018] Kladova, O.A.; Bazlekowa-Karaban, M.; Baconnais, S.; Pietrement, O.; Ishchenko, A.A.; Matkarimov, B.T.; Iakovlev, D.A.; Vasenko, A.; Fedorova, O.S.; Le Cam, E.; Tudek, B.; Kuznetsov, N.A.; Saparbaev, M. The role of the N-terminal domain of human apurinic/apyrimidinic endonuclease 1, APE1, in DNA glycosylase stimulation (2018), DNA Repair, 64, 10-25 .
[Kuznetsov 2015] Kuznetsov, N.A.; Kladova, O.A.; Kuznetsova, A.A.; Ishchenko, A.A.; Saparbaev, M.K.; Zharkov, D.O.; Fedorova, O.S. Conformational dynamics of DNA repair by Escherichia coli endonuclease III (2015), J. Biol. Chem., 290, 14338-14349 .
[Miroshnikova 2016] Miroshnikova, A.D.; Kuznetsova, A.A.; Vorobjev, Y.N.; Kuznetsov, N.A.; Fedorova, O.S. Effects of mono- and divalent metal ions on DNA binding and catalysis of human apurinic/apyrimidinic endonuclease 1 (2016), Mol. Biosyst., 12, 1527-1539 .
[Kuznetsov 2016] Kuznetsov, N.A.; Kupryushkin, M.S.; Abramova, T.V.; Kuznetsova, A.A.; Miroshnikova, A.D.; Stetsenko, D.A.; Pyshnyi, D.V.; Fedorova, O.S. New oligonucleotide derivatives as unreactive substrate analogues and potential inhibitors of human apurinic/apyrimidinic endonuclease APE1 (2016), Mol. Biosyst., 12, 67-75 .
[Roychoudhury 2017] Roychoudhury, S.; Nath, S.; Song, H.; Hegde, M.L.; Bellot, L.J.; Mantha, A.K.; Sengupta, S.; Ray, S.; Natarajan, A.; Bhakat, K.K. Human apurinic/apyrimidinic endonuclease (APE1) is acetylated at DNA damage sites in chromatin, and acetylation modulates its DNA repair activity (2017), Mol. Cell. Biol., 37, e00401-16 .
[Kuznetsova 2018a] Kuznetsova, A.A.; Fedorova, O.S.; Kuznetsov, N.A. Kinetic features of 30-50 exonuclease activity of human AP-endonuclease APE1 (2018), Molecules, 23, E2101 .
[Beaver 2015] Beaver, J.M.; Lai, Y.; Xu, M.; Casin, A.H.; Laverde, E.E.; Liu, Y. AP endonuclease 1 prevents trinucleotide repeat expansion via a novel mechanism during base excision repair (2015), Nucleic Acids Res., 43, 5948-5960 .
[Kuznetsova 2018b] Kuznetsova, A.A.; Matveeva, A.G.; Milov, A.D.; Vorobjev, Y.N.; Dzuba, S.A.; Fedorova, O.S.; Kuznetsov, N.A. Substrate specificity of human apurinic/apyrimidinic endonuclease APE1 in the nucleotide incision repair pathway (2018), Nucleic Acids Res., 46, 11454-11465 .
[Turgimbayeva 2018] Turgimbayeva, A.; Abeldenov, S.; Zharkov, D.O.; Ishchenko, A.A.; Ramankulov, Y.; Saparbaev, M.; Khassenov, B. Characterization of biochemical properties of an apurinic/apyrimidinic endonuclease from Helicobacter pylori (2018), PLoS ONE, 13, e0202232 .
[Batebi 2018] Batebi, H.; Dragelj, J.; Imhof, P. Role of AP-endonuclease (Ape1) active site residues in stabilization of the reactant enzyme-DNA complex (2018), Proteins, 86, 439-453 .
[Khanam 2015] Khanam, T.; Shukla, A.; Rai, N.; Ramachandran, R. Critical determinants for substrate recognition and catalysis in the M. tuberculosis class II AP-endonuclease/3'-5' exonuclease III (2015), Biochim. Biophys. Acta, 1854, 505-516 .
[Mueller 2017] Mueller, T.A.; Tobar, M.A.; Perian, M.N.; Hausinger, R.P. Biochemical characterization of AP lyase and m(6)A demethylase activities of human AlkB homologue 1 (ALKBH1) (2017), Biochemistry, 56, 1899-1910 .